Organism: Rattus norvegicus
Source: CORUM
Cell line: COS cells
Purification: pull down; anti tag coimmunoprecipitation
Reference: PMID 9482734

Subunits (3):
- Ctnnb1 (catenin beta 1): Catenin beta-1
- Gsk3b (glycogen synthase kinase 3 beta): Glycogen synthase kinase-3 beta
- Axin1 (axin 1): Axin-1

Complex: Axin-GSK-3-beta-beta-catenin complex
The results show that GSK-3b, rAxin and b-catenin form a ternary complex in intact cells and that GSK-3b and b-catenin interact with separate sites on rAxin.
Functions: Wnt signaling pathway
Disease: Desmoid-type fibromatosis (PMID:23614534).
